Organism: Homo sapiens

Complexes listed under this subunit:
- [this subunit] x2 [PDB; PDB:6yb8, PDB:7ale, PDB:6yb9]

Subunit: PAICS